FBXL13: pathway-derived functional interactions
Reactome functional interaction network. Organism: Homo sapiens.

FBXL13 acts on [catalysis, same complex, shared input] UBE2A.
FBXL13 acts on and is acted on by [catalysis, same complex, shared input] CCDC22, COMMD1, CUL1, DCUN1D3, RBX1, RPS27A, SKP1, UBA52, UBB, UBC.
FBXL13 acts on and is acted on by [catalysis, shared input] BTRC, CCNF, DTX3L, FBXL12, FBXL14, FBXL15, FBXL16, FBXL18, FBXL19, FBXL20, FBXL21P, FBXL22, FBXL3, FBXL4, FBXL5, FBXL7, FBXL8, FBXO10, FBXO11, FBXO15, FBXO17, FBXO2, FBXO21, FBXO22, FBXO27, FBXO30, FBXO31, FBXO32, FBXO4, FBXO40, FBXO41, FBXO44, FBXO6, FBXO7, FBXO9, FBXW10, FBXW11, FBXW12, FBXW2, FBXW4, FBXW5, FBXW7, FBXW8, FBXW9, HECTD2, HERC5, HERC6, HUWE1, LMO7, LONRF1, MIB2, MYLIP, NEDD4L, RBBP6, RBCK1, RLIM, RNF114, RNF115, RNF144B, RNF19A, RNF19B, RNF213, RNF217, SIAH1, SIAH2, SKP2, SMURF2, SPSB1, TRIM21, TRIM36, TRIM69, TRIP12, UBR2, UNKL, WSB1, ZNRF1, ZNRF2.
FBXL13 is acted on by [catalysis, inhibition, same complex, shared input] DCUN1D1, NEDD8, UBE2M.
FBXL13 is acted on by [catalysis] COPS2, COPS3, COPS4, COPS5, COPS6, COPS7A, COPS7B, COPS8, GPS1.
FBXL13 is functionally linked, without direction, to [same complex, shared input] CAND1.